Organism: Homo sapiens
Source: UniProt tissue, tissue

Members (2):
- BNC2, TFAP2E

Category: Immortalized keratinocytes